MNXR154955: Assumed Passive Diffusion into Extracellular Space

Reaction: uroporphyrin I [side 1] = uroporphyrin I [side 2]
Mass and charge balanced. Transport between compartments.
Compounds:
- uroporphyrin I (MNXM741452; chebi:27484), C40H38N4O16, charge 0, SMILES O=C(O)CCC1=C2/C=C3\N=C(/C=C4\N/C(=C\C5=N/C(=C\C(=C1CC(=O)O)N2)C(CCC(=O)O)=C5CC(=O)O)C(CCC(=O)O)=C4CC(=O)O)C(CCC(=O)O)=C3CC(=O)O

The same reaction in each source database:
- BiGG C05767te (Assumed Passive Diffusion into Extracellular Space): Uroporphyrin I [extracellular] = Uroporphyrin I [cytosol]
- BiGG EX_C05767_e (Exchange of Uroporphyrin I): Uroporphyrin I [model boundary] = Uroporphyrin I [extracellular]
- VMH C05767te: Uroporphyrin I [cytosol] => Uroporphyrin I [extracellular]
